FadP regulon
Ralstonia solanacearum GMI1000, RegPrecise 3

Biological process: Fatty acid degradation
Regulator family: TetR
Regulator locus tag: RS04423
Regulog: FadP - Ralstonia
Regulator type: Transcription factor
Size: 30 genes in 11 operons
Method: comparative genomics reconstruction; positions are relative to the first gene's start codon

Regulated operons:
- etfD. Site: TCGAACGACCGTTCAA at -120 (score 5.6). Genes: etfD (RSc1567): Electron transfer flavoprotein-ubiquinone oxidoreductase (EC 1.5.5.1).
- etfB-etfA-acdH2. Site: TAGCACGACCGTTCGT at -95 (score 5.2). Genes: etfB (RSc0923): Electron transfer flavoprotein, beta subunit; etfA (RSc0924): Electron transfer flavoprotein alpha subunit; acdH2 (RS04489): Acyl-CoA dehydrogenase (EC 1.3.99.3).
- fadP-acdH-acdB-acdA-echH. Site: TTGAACGATCGTTCGA at -136 (score 5.7). Genes: fadP (RS04423): Predicted transcriptional regulator for fatty acid degradation FadP, TetR family; acdH (RS04422): Acyl-CoA dehydrogenase (EC 1.3.99.3); acdB (RS04421): Enoyl-CoA hydratase (EC 4.2.1.17) / 3,2-trans-enoyl-CoA isomerase (EC 5.3.3.8) / 3-hydroxyacyl-CoA dehydrogenase (EC 1.1.1.35); acdA (RS04420): 3-ketoacyl-CoA thiolase (EC 2.3.1.16) @ Acetyl-CoA acetyltransferase (EC 2.3.1.9); echH (RS04419): Enoyl-CoA hydratase (EC 4.2.1.17).
- fadD2. Site: TAGAACGATCGTTCAG at -58 (score 5.3). Genes: fadD2 (RSc0780): Long-chain-fatty-acid--CoA ligase (EC 6.2.1.3).
- RSc1772-Rsc1773-Rsc1774. Site: AAGAACGATCGTTCAG at 41 (score 5). Genes: RSc1772 (RS02959): Alpha/beta hydrolase fold-3 domain protein; Rsc1773 (RS02960): putative 4-hydroxybenzoyl-CoA thioesterase; Rsc1774 (RS02961): GCN5-related N-acetyltransferase.
- fadB-pncA-fadA-acdH3. Site: TTGAACGACCGTGCTA at -101 (score 5.5). Genes: fadB (RS02946): Enoyl-CoA hydratase (EC 4.2.1.17) / Delta(3)-cis-delta(2)-trans-enoyl-CoA isomerase (EC 5.3.3.8) / 3-hydroxyacyl-CoA dehydrogenase (EC 1.1.1.35) / 3-hydroxybutyryl-CoA epimerase (EC 5.1.2.3); pncA (RSc1760): Nicotinamidase (EC 3.5.1.19); fadA (RS02948): 3-ketoacyl-CoA thiolase (EC 2.3.1.16); acdH3 (RS02949): Acyl-CoA dehydrogenase (EC 1.3.99.3).
- paaH1-paaG4-BPSL1236-BPSL1235. Site: TCGCACGCTCGTGCTA at -49 (score 4.9). Genes: paaH1 (RSc2013): 3-hydroxybutyryl-CoA dehydrogenase, phenylacetic acid degradation; paaG4 (RSc2014): Enoyl-CoA hydratase (EC 4.2.1.17); BPSL1236 (RS03583): Putative phosphoglycerate mutase; BPSL1235 (RS03584): Phosphotransferase enzyme family protein.
- fadD1. Site: TCGAACGACCATTCGA at -47 (score 5.2). Genes: fadD1 (RSc2857): Long-chain-fatty-acid--CoA ligase (EC 6.2.1.3).
- RSc2046-acdQ-acdP-maoC-echI. Site: TAGCACGACCGTTCAA at -63 (score 5.5). Genes: RSc2046 (RS03611): conserved hypothetical protein, DUF1178; acdQ (RS03610): Acyl-CoA dehydrogenase (EC 1.3.99.-); acdP (RS03609): acyl-CoA dehydrogenase domain protein; maoC (RS03608): Putative (R)-specific enoyl-CoA hydratase, MaoC- like; echI (RS03607): MaoC domain protein dehydratase.
- bktB-RSc1638. Site: TCGAACGATCGTTTGC at -59 (score 4.8). Genes: bktB (RSc1637): 3-ketoacyl-CoA thiolase (EC 2.3.1.16); RSc1638 (RS04012): hypothetical protein.
- alkK. Site: TAGAACGGTTGTTCAG at -42 (score 4.6). Genes: alkK (RSc1749): Medium-chain-fatty-acid-CoA ligase.
